Ligand: IL-15
Type: peptide

Targets:
- Interleukin-15 receptor [IL2RB|IL15RA|IL2RG] (agonist; pIC50 11.4; human; PMID 19710453)
- Interleukin-15 receptor subunit α [IL15RA] (agonist; pKd 11.4; human)